Left side:
- fumarate [fumarate(2−)]: CHEBI:29806; formula C4H2O4, charge -2; SMILES O=C([O-])/C=C/C(=O)[O-]
- L-cysteine [L-cysteine zwitterion]: CHEBI:35235; formula C3H7NO2S, charge 0; SMILES [NH3+][C@@H](CS)C(=O)[O-]
Right side:
- S-[(2R)-succino]-L-cysteine [S-[(2R)-succino]-L-cysteine(2−)]: CHEBI:231917; formula C7H9NO6S, charge -2; SMILES [NH3+][C@@H](CS[C@H](CC(=O)[O-])C(=O)[O-])C(=O)[O-]
Reaction SMILES (left to right): O=C([O-])/C=C/C(=O)[O-].[NH3+][C@@H](CS)C(=O)[O-]>>[NH3+][C@@H](CS[C@H](CC(=O)[O-])C(=O)[O-])C(=O)[O-]
Status: approved, chemically balanced.

Enzymes curated in Swiss-Prot (1 proteins, 1 organisms):
- Pseudomonas aeruginosa (strain ATCC 15692 / DSM 22644 / CIP 104116 / JCM 14847 / LMG 12228 / 1C / PRS 101 / PAO1): flcB, S-succinyl-L-cysteine lyase (Q9HY93; physiological direction left-to-right; experimental; PMID:34793213)

Literature: PMID:34793213, PMID:39220707

These participants make up RHEA:82379: fumarate + L-cysteine = S-[(2R)-succino]-L-cysteine
Cross-references: MetaCyc RXN-22606
Specific form of: fumarate + L-cysteine = S-(2-succino)-L-cysteine (RHEA:63168)
